ZHX1: innate immunity interactions
Curated in InnateDB. Organism: Homo sapiens.

- ELAVL1 interacts with ZHX1 (physical association; ZHX1 rna). anti bait coimmunoprecipitation, epithelial cell, cervical cancer cell line, PMID 19322201